Curated chemical-gene interactions, Comparative Toxicogenomics Database
Organism: Homo sapiens

Interactions in context:
- the compound inhibits the reaction [nuciferine results in increased expression of CDH1 protein] (PMID 37833979)
- the compound inhibits the reaction [nuciferine results in decreased expression of VIM protein] (PMID 37833979)

Effects on cell and tissue processes:
- the compound inhibits the reaction [nuciferine results in increased apoptotic process], in Tongue, Cell Line, Tumor (PMID 37833979)
- the compound inhibits the reaction [nuciferine results in decreased cell chemotaxis], in Tongue, Cell Line, Tumor (PMID 37833979)
- the compound inhibits the reaction [nuciferine results in decreased cell growth], in Tongue, Cell Line, Tumor (PMID 37833979)
- the compound inhibits the reaction [nuciferine results in decreased cell population proliferation], in Tongue, Cell Line, Tumor (PMID 37833979)
- the compound inhibits the reaction [nuciferine results in decreased cellular metabolic process], in Tongue, Cell Line, Tumor (PMID 37833979)
- the compound inhibits the reaction [nuciferine results in decreased wound healing, spreading of cells], in Tongue, Cell Line, Tumor (PMID 37833979)

Compound: Neuroprotective Agents (MeSH D018696)
